iSSON_1240: Oxidative Phosphorylation
Organism: Shigella sonnei Ss046
50 reactions and 88 genes.

1. ATP synthase (four protons for one ATP) (periplasm) (ATPS4rpp), EC 3.6.3.14
   ADP [cytosol] + 4 H+ [periplasm] + Phosphate [cytosol] ⇌ ATP [cytosol] + H2O [cytosol] + 3 H+ [cytosol]
   Genes: ((atpF and atpE and atpB) and (atpC and atpD and atpG and atpA and atpH) and atpI) or ((atpF and atpE and atpB) and (atpC and atpD and atpG and atpA and atpH))
   MetaNetX MNXR96136

2. D-Carnitine-CoA Ligase (CRNDCAL2)
   ATP + CoA + D-Carnitine → ADP + D-carnitinyl-CoA + Phosphate  (cytosol)
   Genes: caiC
   Rhea 30544, 30543; MetaNetX MNXR96901

3. Carnitine-CoA racemase (CRNCAR), EC 5.1.1
   L-Carnitinyl-CoA ⇌ D-carnitinyl-CoA  (cytosol)
   Genes: caiD
   Rhea 30541, 30542; MetaNetX MNXR96896

4. Carnitine-CoA Ligase (CRNCAL2)
   ATP + CoA + L-Carnitine → ADP + L-Carnitinyl-CoA + Phosphate  (cytosol)
   Genes: caiC
   MetaNetX MNXR96895

5. Carnityl-CoA dehydratse (CRNCDH), EC 4.2.1.149
   L-Carnitinyl-CoA ⇌ Crotonobetainyl-CoA + H2O  (cytosol)
   Genes: caiD
   Rhea 28339, 28341; KEGG R10675; MetaNetX MNXR96900

6. Crotonobetaine-CoA Ligase (CTBTCAL2)
   ATP + CoA + Crotonobetaine → ADP + Crotonobetainyl-CoA + Phosphate  (cytosol)
   Genes: caiC
   Rhea 30081, 30079; MetaNetX MNXR96937

7. Formate dehydrogenase (quinone-8) (periplasm) (FDH4pp)
   Formate [periplasm] + 2 H+ [cytosol] + Ubiquinone-8 [cytosol] → CO2 [periplasm] + H+ [periplasm] + Ubiquinol-8 [cytosol]
   Genes: (fdoI and fdoH and fdnG) or (fdnG and fdnH and fdnI)
   Rhea 29077, 29075; MetaNetX MNXR99478

8. Cytochrome oxidase bd (ubiquinol-8: 2 protons) (periplasm) (CYTBDpp)
   2 H+ [cytosol] + 0.5 O2 [cytosol] + Ubiquinol-8 [cytosol] → H2O [cytosol] + 2 H+ [periplasm] + Ubiquinone-8 [cytosol]
   Genes: (appC and appB) or (cydA and cydB)
   MetaNetX MNXR97031

9. Cytochrome oxidase bo3 (ubiquinol-8: 4 protons) (periplasm) (CYTBO3_4pp)
   4 H+ [cytosol] + 0.5 O2 [cytosol] + Ubiquinol-8 [cytosol] → H2O [cytosol] + 4 H+ [periplasm] + Ubiquinone-8 [cytosol]
   Genes: cyoD and cyoC and cyoB and cyoA
   MetaNetX MNXR97036

10. Glycerol-3-phosphate dehydrogenase (ubiquinone-8) (G3PD5)
   Glycerol 3-phosphate + Ubiquinone-8 → Dihydroxyacetone phosphate + Ubiquinol-8  (cytosol)
   Genes: (glpA and glpB and glpC) or glpD
   Rhea 28753, 28752; MetaNetX MNXR99880

11. Hydrogenase (ubiquinone-8: 2 protons) (periplasm) (HYD1pp)
   Hydrogen [cytosol] + 2 H+ [cytosol] + Ubiquinone-8 [cytosol] → 2 H+ [periplasm] + Ubiquinol-8 [cytosol]
   Genes: (hybC and hybB and hybA and SSON_3142) or (hycG and hycF and hyfG and hycD and hycC and hycB)
   Rhea 29062, 29061; MetaNetX MNXR100753

12. L-Lactate dehydrogenase (ubiquinone) (L_LACD2), EC 1.1.2.3
   L-Lactate + Ubiquinone-8 → Pyruvate + Ubiquinol-8  (cytosol)
   Genes: lldD or (ykgE and ykgF and ykgG)
   MetaNetX MNXR101273

13. Pyruvate oxidase (POX)
   H2O + Pyruvate + Ubiquinone-8 → Acetate + CO2 + Ubiquinol-8  (cytosol)
   Genes: poxB
   Rhea 29168, 29170; MetaNetX MNXR103067

14. D-lactate dehydrogenase (LDH_D2)
   D-Lactate + Ubiquinone-8 → Pyruvate + Ubiquinol-8  (cytosol)
   Genes: dld
   Rhea 29081, 29080; MetaNetX MNXR101039

15. Glucose dehydrogenase (ubiquinone-8 as acceptor) (periplasm) (GLCDpp)
   D-Glucose [periplasm] + H2O [periplasm] + Ubiquinone-8 [cytosol] → D-Gluconate [periplasm] + H+ [periplasm] + Ubiquinol-8 [cytosol]
   Genes: gcd or yliI
   MetaNetX MNXR100177

16. NAD transhydrogenase (NADTRHD), EC 1.6.1.3, 1.6.1.2, 1.6.1.1
   NAD+ + NADPH → NADH + NADP+  (cytosol)
   Genes: udhA or (pntB and pntA)
   Rhea 11692, 11695; KEGG R00112; MetaNetX MNXR101898

17. NADH dehydrogenase (ubiquinone-8 & 3 protons) (periplasm) (NADH16pp), EC 1.6.5.3
   4 H+ [cytosol] + NADH [cytosol] + Ubiquinone-8 [cytosol] → 3 H+ [periplasm] + NAD+ [cytosol] + Ubiquinol-8 [cytosol]
   Genes: nuoN and nuoM and nuoL and nuoK and nuoJ and nuoI and nuoH and nuoG and nuoF and nuoE and nuoC and nuoB and nuoA
   MetaNetX MNXR101864

18. NADH dehydrogenase (ubiquinone-8 ) (NADH5)
   H+ + NADH + Ubiquinone-8 → NAD+ + Ubiquinol-8  (cytosol)
   Genes: ndh
   Rhea 29109, 29107; MetaNetX MNXR101872

19. NADPH Quinone Reductase (Ubiquinone-8) (NADPHQR2)
   H+ + NADPH + Ubiquinone-8 → NADP+ + Ubiquinol-8  (cytosol)
   Genes: mdaB
   Rhea 29114, 29112; MetaNetX MNXR101891

20. Polyphosphate kinase (PPK2)
   ATP + Diphosphate ⇌ ADP + Inorganic triphosphate  (cytosol)
   Genes: ppk

21. Polyphosphate kinase (PPK)
   ATP + Phosphate ⇌ ADP + Diphosphate  (cytosol)
   Genes: ppk

22. Nitrate reductase (Ubiquinol-8) (periplasm) (NO3R1pp)
   2 H+ [cytosol] + Nitrate [cytosol] + Ubiquinol-8 [cytosol] → H2O [cytosol] + 2 H+ [periplasm] + Nitrite [cytosol] + Ubiquinone-8 [cytosol]
   Genes: (narV and narW and narY and narZ) or (narG and narH and narJ and narI)
   Rhea 29149, 29148; MetaNetX MNXR101986

23. Nitrite Reductase (NADH) (NTRIR2x), EC 1.7.1.4, 1.7.1.15
   5 H+ + 3 NADH + Nitrite → 2 H2O + 3 NAD+ + Ammonium  (cytosol)
   Genes: nirB and nirD
   Rhea 24629, 24628; KEGG R00787; MetaNetX MNXR102062

24. Quinol monooxygenase (Ubiquinol-8) (QMO2)
   2 O2 + Ubiquinol-8 → 2 H+ + 2 Superoxide anion + Ubiquinone-8  (cytosol)
   Genes: ygiN
   Rhea 29176, 29178; MetaNetX MNXR103392

25. Succinate dehydrogenase (irreversible) (SUCDi)
   Ubiquinone-8 + Succinate → Fumarate + Ubiquinol-8  (cytosol)
   Genes: sdhC and sdhD and sdhA and sdhB
   Rhea 29190, 29189; MetaNetX MNXR99641

26. Thioredoxin reductase (NADPH) (TRDR), EC 1.8.1.9, 1.6.4.5
   H+ + NADPH + Oxidized thioredoxin → NADP+ + Reduced thioredoxin  (cytosol)
   Genes: (trxA and trxB) or (trxB and trxC)
   KEGG R02016; MetaNetX MNXR104766

27. NAD(P) transhydrogenase (periplasm) (THD2pp), EC 1.6.1.1
   2 H+ [periplasm] + NADH [cytosol] + NADP+ [cytosol] → 2 H+ [cytosol] + NAD+ [cytosol] + NADPH [cytosol]
   Genes: pntB and pntA
   MetaNetX MNXR104805

28. Dimethyl sulfoxide reductase (Menaquinol 8) (DMSOR1)
   Dimethyl sulfoxide + Menaquinol 8 → Dimethyl sulfide + H2O + Menaquinone 8  (cytosol)
   Genes: dmsA and dmsB and dmsC
   Rhea 29206, 29203; MetaNetX MNXR97529

29. Formate Dehydrogenase (menaquinone-8) (periplasm) (FDH5pp)
   Formate [periplasm] + 2 H+ [cytosol] + Menaquinone 8 [cytosol] → CO2 [periplasm] + H+ [periplasm] + Menaquinol 8 [cytosol]
   Genes: (fdnG and fdnH and fdnI) or (fdoI and fdoH and fdnG)
   MetaNetX MNXR99480

30. Dimethyl sulfoxide reductase (Menaquinol 8) (periplasm) (DMSOR1pp)
   Dimethyl sulfoxide [periplasm] + Menaquinol 8 [cytosol] → Dimethyl sulfide [periplasm] + H2O [periplasm] + Menaquinone 8 [cytosol]
   Genes: bisZ and yecK
   MetaNetX MNXR97530

31. Glycerol-3-phosphate dehydrogenase (menaquinone-8) (G3PD6)
   Glycerol 3-phosphate + Menaquinone 8 → Dihydroxyacetone phosphate + Menaquinol 8  (cytosol)
   Genes: glpA and glpB and glpC
   Rhea 29223, 29226; MetaNetX MNXR99881

32. Cytochrome oxidase bd (menaquinol-8: 2 protons) (periplasm) (CYTBD2pp)
   2 H+ [cytosol] + Menaquinol 8 [cytosol] + 0.5 O2 [cytosol] → H2O [cytosol] + 2 H+ [periplasm] + Menaquinone 8 [cytosol]
   Genes: appC and appB
   MetaNetX MNXR97032

33. Hydrogenase (menaquinone8: 2 protons) (periplasm) (HYD2pp)
   Hydrogen [cytosol] + 2 H+ [cytosol] + Menaquinone 8 [cytosol] → 2 H+ [periplasm] + Menaquinol 8 [cytosol]
   Genes: hybC and hybB and hybA and SSON_3142
   Rhea 29052, 29051; MetaNetX MNXR100754

34. Nitrate reductase (Menaquinol-8) (periplasm) (NO3R2pp)
   2 H+ [cytosol] + Menaquinol 8 [cytosol] + Nitrate [cytosol] → H2O [cytosol] + 2 H+ [periplasm] + Menaquinone 8 [cytosol] + Nitrite [cytosol]
   Genes: (narV and narW and narY and narZ) or (narG and narH and narJ and narI)
   Rhea 29141, 29142; MetaNetX MNXR101988

35. L-Lactate dehydrogenase (menaquinone) (L_LACD3), EC 1.1.2.3
   L-Lactate + Menaquinone 8 → Menaquinol 8 + Pyruvate  (cytosol)
   Genes: lldD or (ykgE and ykgF and ykgG)
   MetaNetX MNXR101275

36. Quinol monooxygenase (menaquinol 8) (QMO3)
   Menaquinol 8 + 2 O2 → 2 H+ + Menaquinone 8 + 2 Superoxide anion  (cytosol)
   Genes: ygiN
   Rhea 29186, 29184; MetaNetX MNXR103393

37. NADH dehydrogenase (menaquinone-8 & 0 protons) (NADH10)
   H+ + Menaquinone 8 + NADH → Menaquinol 8 + NAD+  (cytosol)
   Genes: ndh
   Rhea 29243, 29246; MetaNetX MNXR101863

38. Trimethylamine N-oxide reductase (menaquinol 8) (TMAOR1)
   H+ + Menaquinol 8 + Trimethylamine N-oxide → H2O + Menaquinone 8 + Trimethylamine  (cytosol)
   Genes: dmsA and dmsB and dmsC
   Rhea 29281, 29282; MetaNetX MNXR104878

39. NADH dehydrogenase (menaquinone-8 & 3 protons) (periplasm) (NADH17pp), EC 1.6.5.3
   4 H+ [cytosol] + Menaquinone 8 [cytosol] + NADH [cytosol] → 3 H+ [periplasm] + Menaquinol 8 [cytosol] + NAD+ [cytosol]
   Genes: nuoN and nuoM and nuoL and nuoK and nuoJ and nuoI and nuoH and nuoG and nuoF and nuoE and nuoC and nuoB and nuoA
   MetaNetX MNXR101865

40. Trimethylamine N-oxide reductase (menaquinol 8) (periplasm) (TMAOR1pp)
   H+ [periplasm] + Menaquinol 8 [cytosol] + Trimethylamine N-oxide [periplasm] → H2O [periplasm] + Menaquinone 8 [cytosol] + Trimethylamine [periplasm]
   Genes: bisZ and yecK
   MetaNetX MNXR104879

41. NADPH Quinone Reductase (Menaquinone-8) (NADPHQR3)
   H+ + Menaquinone 8 + NADPH → Menaquinol 8 + NADP+  (cytosol)
   Genes: mdaB
   Rhea 29116, 29115; MetaNetX MNXR101892

42. Dimethyl sulfoxide reductase (Demethylmenaquinol 8) (DMSOR2)
   2-Demethylmenaquinol 8 + Dimethyl sulfoxide → 2-Demethylmenaquinone 8 + Dimethyl sulfide + H2O  (cytosol)
   Genes: dmsA and dmsB and dmsC
   Rhea 30589, 30587; MetaNetX MNXR97531

43. Glycerol-3-phosphate dehydrogenase (demethylmenaquinone-8) (G3PD7), EC 1.1.99.5
   2-Demethylmenaquinone 8 + Glycerol 3-phosphate → 2-Demethylmenaquinol 8 + Dihydroxyacetone phosphate  (cytosol)
   Genes: glpA and glpB and glpC
   MetaNetX MNXR99882

44. Dimethyl sulfoxide reductase (Demethylmenaquinol 8) (periplasm) (DMSOR2pp)
   2-Demethylmenaquinol 8 [cytosol] + Dimethyl sulfoxide [periplasm] → 2-Demethylmenaquinone 8 [cytosol] + Dimethyl sulfide [periplasm] + H2O [periplasm]
   Genes: bisZ and yecK
   MetaNetX MNXR97532

45. Hydrogenase (Demethylmenaquinone-8: 2 protons) (periplasm) (HYD3pp), EC 1.18.99.1
   2-Demethylmenaquinone 8 [cytosol] + Hydrogen [cytosol] + 2 H+ [cytosol] → 2-Demethylmenaquinol 8 [cytosol] + 2 H+ [periplasm]
   Genes: hybC and hybB and hybA and SSON_3142
   MetaNetX MNXR100755

46. Trimethylamine N-oxide reductase (demethylmenaquinol 8) (TMAOR2)
   2-Demethylmenaquinol 8 + H+ + Trimethylamine N-oxide → 2-Demethylmenaquinone 8 + H2O + Trimethylamine  (cytosol)
   Genes: dmsA and dmsB and dmsC
   Rhea 30583, 30586; MetaNetX MNXR104880

47. NADH dehydrogenase (demethylmenaquinone-8 & 3 protons) (periplasm) (NADH18pp), EC 1.6.5.3
   2-Demethylmenaquinone 8 [cytosol] + 4 H+ [cytosol] + NADH [cytosol] → 2-Demethylmenaquinol 8 [cytosol] + 3 H+ [periplasm] + NAD+ [cytosol]
   Genes: nuoN and nuoM and nuoL and nuoK and nuoJ and nuoI and nuoH and nuoG and nuoF and nuoE and nuoC and nuoB and nuoA
   MetaNetX MNXR101866

48. Trimethylamine N-oxide reductase (demethylmenaquinol 8) (periplasm) (TMAOR2pp)
   2-Demethylmenaquinol 8 [cytosol] + H+ [periplasm] + Trimethylamine N-oxide [periplasm] → 2-Demethylmenaquinone 8 [cytosol] + H2O [periplasm] + Trimethylamine [periplasm]
   Genes: bisZ and yecK
   MetaNetX MNXR104881

49. NADH dehydrogenase (demethylmenaquinone-8 & 0 protons) (NADH9)
   2-Demethylmenaquinone 8 + H+ + NADH → 2-Demethylmenaquinol 8 + NAD+  (cytosol)
   Genes: ndh
   Rhea 30509, 30510; MetaNetX MNXR101876

50. NADPH Quinone Reductase (2-Demethylmenaquinone-8) (NADPHQR4)
   2-Demethylmenaquinone 8 + H+ + NADPH → 2-Demethylmenaquinol 8 + NADP+  (cytosol)
   Genes: mdaB
   Rhea 30511, 30513; MetaNetX MNXR101893

Genes: atpF, atpE, atpB, atpC, atpD, atpG, atpA, atpH, atpI, caiD, caiC, dmsA, dmsB, dmsC, bisZ, yecK, fdoI, fdoH, fdnG, fdnH, fdnI, appC, appB, cydA, cydB, cyoD, cyoC, cyoB, cyoA, glpA, glpB, glpC, glpD, hybC, hybB, hybA, SSON_3142, hycG, hycF, hyfG, hycD, hycC, hycB, lldD, ykgE, ykgF, ykgG, dld, gcd, yliI, udhA, pntB, pntA, ndh, nuoN, nuoM, nuoL, nuoK, nuoJ, nuoI, nuoH, nuoG, nuoF, nuoE, nuoC, nuoB, nuoA, mdaB, nirB, nirD, ppk, poxB, narV, narW, narY, narZ, narG, narH, narJ, narI, ygiN, sdhC, sdhD, sdhA, sdhB, trxA, trxB, trxC